MNXR135052: ATP:polynucleotide adenylyltransferase

Reaction: diphosphate (MNXM11) = ATP (MNXM3)
Not balanced or not checked.
Compounds:
- diphosphate (MNXM11; chebi:33019), HO7P2, charge -3, SMILES [H]OP(=O)([O-])OP(=O)([O-])[O-]
- ATP (MNXM3; chebi:30616), C10H12N5O13P3, charge -4, SMILES NC1=NC=NC2=C1N=CN2[C@@H]1O[C@H](COP(=O)([O-])OP(=O)([O-])OP(=O)([O-])[O-])[C@@H](O)[C@H]1O
EC numbers: 2.7.7.19 (polynucleotide adenylyltransferase); 2.7.7.48 (RNA-directed RNA polymerase); 2.7.7.6 (DNA-directed RNA polymerase)

The same reaction in each source database:
- ModelSEED rxn05840 (ATP:polynucleotide adenylyltransferase; AMP polynucleotidylexotransferase; ATP-polynucleotide adenylyltransferase; ATP:RNA adenylyltransferase; ATP:polynucleotidylexotransferase; NTP polymerase; R00435; RNA adenylating enzyme; RNA formation factors, PF1; adenosine triphosphate:ribonucleic acid adenylyltransferase; poly(A) hydrolase; poly(A) polymerase; poly(A) synthetase; polyadenylate nucleotidyltransferase; polyadenylate polymerase; polyadenylate synthetase; polyadenylic acid polymerase; polyadenylic polymerase; polynucleotide adenylyltransferase; terminal riboadenylate transferase): ATP = PPi
- ModelSEED rxn38266 (POLYNUCLEOTIDE-ADENYLYLTRANSFERASE-RXN.n; AMP polynucleotidylexotransferase; ATP-polynucleotide adenylyltransferase; ATP:RNA adenylyltransferase; ATP:polynucleotide adenylyltransferase; ATP:polynucleotidylexotransferase; NTP polymerase; RNA adenylating enzyme; RNA formation factors, PF1; adenosine triphosphate:ribonucleic acid adenylyltransferase; poly(A) hydrolase; poly(A) polymerase; poly(A) synthetase; polyadenylate nucleotidyltransferase; polyadenylate polymerase; polyadenylate synthetase; polyadenylic acid polymerase; polyadenylic polymerase; polynucleotide adenylyltransferase; terminal riboadenylate transferase): ATP = PPi
